Linoleic Acids
Rattus norvegicus, Comparative Toxicogenomics Database, MeSH D008041

Effects on cell and tissue processes:
- [Dietary Fats analog results in increased fatty acid metabolic process] which results in increased abundance of Linoleic Acids, in Hippocampus (PMID 28528080)
